Type: phenotype
Organism: Homo sapiens

Curated causal relations that act on it:
- BRCA1 (Breast cancer type 1 susceptibility protein) down-regulates [this phenotype] (indirect).
  Evidence (PMID 15549093): The BRCA1 protein also contributes to cell-cycle arrest and DNA repair by homologous recombination
- CDKN1A (Cyclin-dependent kinase inhibitor 1) down-regulates [this phenotype] (indirect).
  Evidence (PMID 24470334; Homo sapiens): The cell cycle regulator p21 is induced early in myoblast differentiation and functions to block cell cycle progression
- CDKN1B (Cyclin-dependent kinase inhibitor 1B) down-regulates [this phenotype] (indirect).
  Evidence (PMID 8033212; Homo sapiens): p27Kip1, a cyclin-dependent kinase inhibitor implicated in G1 phase arrest by TGF beta and cell-cell contact. p27Kip1 associates with cyclin E-Cdk2 complexes in vivo and in vitro, prevents their activation, and inhibits previously activated complexes, and p27Kip1 overexpression obstructs cell entry into S phase.
- FOXO3 (Forkhead box protein O3) down-regulates [this phenotype] (indirect).
  Evidence (PMID 14976264; Homo sapiens, HEK-293 cell): Sirt1 increased foxo3's ability to induce cell cycle arrest and resistance to oxidative stress
- RB1 (Retinoblastoma-associated protein) down-regulates [this phenotype] (indirect).
  Evidence (PMID 21524151; Homo sapiens): Consistent with this, the magnitude of the response (i.e. the fraction of cells undergoing arrest) appears to diminish the closer the cells are to the time of S-phase entry. The existence of a time gap between full pRb phosphorylation and S-phase entry is also consistent with the notion that E2F, once released from pRb, transcriptionally activates factors needed for S-phase entry, a process which likely requires a significant amount of time.
- RBL2 (Retinoblastoma-like protein 2) down-regulates [this phenotype] (indirect).
  Evidence (PMID 10801445; Mus musculus, C2C12 cell): Although forced expression of either p130 or pRb in mouse C2 myoblasts efficiently blocked cell cycle progression, only p130 inhibited the differentiation program.
- SIRT1 (NAD-dependent protein deacetylase sirtuin-1) down-regulates [this phenotype] (indirect).
  Evidence (PMID 14976264; Homo sapiens, HEK-293 cell): Sirt1 increased foxo3's ability to induce cell cycle arrest and resistance to oxidative stress

Regulated entity: Cell_cycle_progress
Identifier: SIGNOR-PH42